EC 3.4.22.59: caspase-6 (BRENDA) (part 3 of 3)
Reaction: strict requirement for Asp at position P1 and has a preferred cleavage sequence of Val-Glu-His-Asp-/-

van Raam, B.J.; Ehrnhoefer, D.E.; Hayden, M.R.; Salvesen, G.S. Intrinsic cleavage of receptor-interacting protein kinase-1 by caspase-6 (2013), Cell Death Differ., 20, 86-96.
Organisms: Homo sapiens
Natural substrates and products: caspase-8 + H2O -> ? (caspase-6 cleaves, but does not activate caspase-8); the enzyme does not cleave receptor-interacting protein kinase-3; PARP + H2O -> ?; receptor-interacting protein kinase-1 + H2O -> ?
Substrates and products: N-acetyl-VEID-7-amido-4-methylcoumarin + H2O -> N-acetyl-VEID + 7-amino-4-methylcoumarin; receptor-interacting protein kinase-1 + H2O -> ? (cleavage site between 324-Asp and 325-Cys)
Inhibitors (-): carbobenzoxy-Val-Ala-Asp-fluoromethylketone; Q-VD-OPH
kcat/KM: 1.39 mM-1 s-1 for receptor-interacting protein kinase-1 (in 0.8 M sodium citrate, 20 mM PIPES, 100 mM NaCl, pH 7.2, 5 mM dithiothreitol, at 37°C)
Function: physiological function (caspase-6 has a supporting role in apoptosis by cleaving receptor-interacting-kinase-1, thus preventing production of inflammatory cytokines as well as inhibiting the necroptotic pathway)
Cloning: expressed in Mus musculus
Names used: Casp.6

LeBlanc, A.C.; Ramcharitar, J.; Afonso, V.; Hamel, E.; Bennett, D.A.; Pakavathkumar, P.; Albrecht, S. Caspase-6 activity in the CA1 region of the hippocampus induces age-dependent memory impairment (2014), Cell Death Differ., 21, 696-706.
Organisms: Homo sapiens
Natural substrates and products: alpha-tubulin + H2O -> ?
Function: physiological function (caspase-6 activity in the CA1 region of the hippocampus induces age-dependent memory impairment)
Source tissue: brain
Cloning: expressed in Mus musculus hippocampus
Names used: Casp6

Baburamani, A.A.; Miyakuni, Y.; Vontell, R.; Supramaniam, V.G.; Svedin, P.; Rutherford, M.; Gressens, P.; Mallard, C.; Takeda, S.; Thornton, C.; Hagberg, H. Does caspase-6 have a role in perinatal brain injury? (2015), Dev. Neurosci., 37, 321-337.
Organisms: Homo sapiens, Rattus norvegicus, Mus musculus
Protein: Casp6 (Q3TPJ9) [Mus musculus]
Inhibitors (-): N-acetyl-L-alpha-aspartyl-L-alpha-glutamyl-N-[(2S)-1-carboxy-3-oxopropan-2-yl]-L-valinamide [Homo sapiens, Mus musculus]; Q-VD-OPH [Rattus norvegicus]
Function: malfunction (gene deletion of caspase-6 did not affect the outcome of brain injury following mild (50 min) or severe (60 min) hypoxia-ischaemia) [Homo sapiens, Rattus norvegicus, Mus musculus]; physiological function (the impact of caspase-6 on the developing brain is subtle and the enzyme is not essential for the cell death processes in the immature brain) [Homo sapiens, Rattus norvegicus, Mus musculus]
Source tissue: brain [Homo sapiens, Rattus norvegicus, Mus musculus]; microglia [Rattus norvegicus, Mus musculus]; white matter [Rattus norvegicus, Mus musculus]
Names used: Casp6 [Homo sapiens, Rattus norvegicus, Mus musculus]

LeBlanc, A.C. Caspase-6 as a novel early target in the treatment of Alzheimers disease (2013), Eur. J. Neurosci., 37, 2005-2018.
Organisms: Homo sapiens, Mus musculus
Protein: CASP6 (P55212) [Homo sapiens]
Natural substrates and products: actinin-4 + H2O -> ? [Mus musculus, Homo sapiens]; alpha-tubulin + H2O -> ? (cleaved at Asp438) [Mus musculus, Homo sapiens]; amyloid precursor protein + H2O -> ? [Mus musculus, Homo sapiens]; drebrin + H2O -> ? [Mus musculus, Homo sapiens]; p97 + H2O -> ? (the main cleavage site is at VAPD179) [Mus musculus, Homo sapiens]; pro-caspase-6 + H2O -> caspase-6 + ? (the enzyme can self-process and self-activate) [Mus musculus, Homo sapiens]; spinophilin + H2O -> ? [Mus musculus, Homo sapiens]; tau protein + H2O -> ? (cleaved at Asp402) [Mus musculus, Homo sapiens]
Inhibitors (-): Z-VAD-fluoromethylketone [Homo sapiens, Mus musculus]
Function: physiological function (caspase-6 activity is intimately associated with the pathologies of Alzheimer's disease. The enzyme is already highly abundant at the beginning of the symptomatic phase of the disease. Caspase-6 activation is necessary for increased amyloid beta levels in serum-deprived primary human neurons. Caspase cleavage of tau protein impairs microtubule polymerization and stability, and may lead to tangle formation. The enzyme also plays a role in axonal degeneration of both peripheral and central nervous system) [Homo sapiens]
Expression: down-regulated (caspase-6 mRNA levels decrease 3fold in the brains of adult mice exposed to an enriched environment) [Mus musculus]; up-regulated (caspase-6 mRNA levels increase 2-3fold in the aging mouse cortex and hypothalamus) [Mus musculus]
Localisation: cytoplasm [Mus musculus, Homo sapiens]
Source tissue: brain [Mus musculus, Homo sapiens]; colorectal cancer cell [Homo sapiens]; dendritic cell [Homo sapiens]
Variants: C163A (the catalytic mutant is unabble to self-activate) [Mus musculus]; C163A (the catalytic mutant is unable to self-activate) [Homo sapiens]
Names used: Casp6 [Mus musculus, Homo sapiens]

Velazquez-Delgado, E.M.; Hardy, J.A. Zinc-mediated allosteric inhibition of caspase-6 (2012), J. Biol. Chem., 287, 36000-36011.
Organisms: Homo sapiens
Protein: CASP6 (P55212)
Substrates and products: N-acetyl-VEID-7-amido-4-methylcoumarin + H2O -> N-acetyl-VEID + 7-amino-4-methylcoumarin; procaspase-6 mutant C163S + H2O -> ? (cleavage at the intersubunit linker position Asp-193)
Inhibitors (-): Zn2+ (caspase-6 is allosterically inhibited by zinc and binds one zinc/monomer at an exosite distal from the active site. Complete inhibition at 0.0015 mM)
Ki: 0.00015 mM for Zn2+ (wild type enzyme, in 100 mM HEPES, pH 7.5, 10% (w/v) sucrose, 0.1% (w/v) CHAPS, 20 mM TCEP, and 120 mM NaCl, at 37°C); 0.003 mM for Zn2+ (mutant enzyme E244A, in 100 mM HEPES, pH 7.5, 10% (w/v) sucrose, 0.1% (w/v) CHAPS, 20 mM TCEP, and 120 mM NaCl, at 37°C); 0.0046 mM for Zn2+ (mutant enzyme K36A, in 100 mM HEPES, pH 7.5, 10% (w/v) sucrose, 0.1% (w/v) CHAPS, 20 mM TCEP, and 120 mM NaCl, at 37°C); 0.007 mM for Zn2+ (mutant enzyme H287A, in 100 mM HEPES, pH 7.5, 10% (w/v) sucrose, 0.1% (w/v) CHAPS, 20 mM TCEP, and 120 mM NaCl, at 37°C); 0.0072 mM for Zn2+ (mutant enzyme E244A/H287A, in 100 mM HEPES, pH 7.5, 10% (w/v) sucrose, 0.1% (w/v) CHAPS, 20 mM TCEP, and 120 mM NaCl, at 37°C)
IC50: 0.0034 mM for Zn2+ (wild type enzyme, in 100 mM HEPES, pH 7.5, 10% (w/v) sucrose, 0.1% (w/v) CHAPS, 20 mM TCEP, and 120 mM NaCl, at 37°C); 0.0107 mM for Zn2+ (mutant enzyme E244A, in 100 mM HEPES, pH 7.5, 10% (w/v) sucrose, 0.1% (w/v) CHAPS, 20 mM TCEP, and 120 mM NaCl, at 37°C); 0.0158 mM for Zn2+ (mutant enzyme K36A, in 100 mM HEPES, pH 7.5, 10% (w/v) sucrose, 0.1% (w/v) CHAPS, 20 mM TCEP, and 120 mM NaCl, at 37°C); 0.0249 mM for Zn2+ (mutant enzyme H287A, in 100 mM HEPES, pH 7.5, 10% (w/v) sucrose, 0.1% (w/v) CHAPS, 20 mM TCEP, and 120 mM NaCl, at 37°C); 0.0256 mM for Zn2+ (mutant enzyme E244A/H287A, in 100 mM HEPES, pH 7.5, 10% (w/v) sucrose, 0.1% (w/v) CHAPS, 20 mM TCEP, and 120 mM NaCl, at 37°C)
KM: 0.082 mM for N-acetyl-VEID-7-amido-4-methylcoumarin (mutant enzyme E244A, in 100 mM HEPES, pH 7.5, 10% (w/v) sucrose, 0.1% (w/v) CHAPS, 20 mM TCEP, and 120 mM NaCl, at 37°C); 0.093 mM for N-acetyl-VEID-7-amido-4-methylcoumarin (wild type enzyme, in 100 mM HEPES, pH 7.5, 10% (w/v) sucrose, 0.1% (w/v) CHAPS, 20 mM TCEP, and 120 mM NaCl, at 37°C); 0.109 mM for N-acetyl-VEID-7-amido-4-methylcoumarin (mutant enzyme K36A, in 100 mM HEPES, pH 7.5, 10% (w/v) sucrose, 0.1% (w/v) CHAPS, 20 mM TCEP, and 120 mM NaCl, at 37°C); 0.14 mM for N-acetyl-VEID-7-amido-4-methylcoumarin (mutant enzyme H287A, in 100 mM HEPES, pH 7.5, 10% (w/v) sucrose, 0.1% (w/v) CHAPS, 20 mM TCEP, and 120 mM NaCl, at 37°C); 0.176 mM for N-acetyl-VEID-7-amido-4-methylcoumarin (mutant enzyme E244A/H287A, in 100 mM HEPES, pH 7.5, 10% (w/v) sucrose, 0.1% (w/v) CHAPS, 20 mM TCEP, and 120 mM NaCl, at 37°C)
kcat: 0.015 s-1 for N-acetyl-VEID-7-amido-4-methylcoumarin (mutant enzyme E244A/H287A, in 100 mM HEPES, pH 7.5, 10% (w/v) sucrose, 0.1% (w/v) CHAPS, 20 mM TCEP, and 120 mM NaCl, at 37°C); 0.051 s-1 for N-acetyl-VEID-7-amido-4-methylcoumarin (mutant enzyme E244A, in 100 mM HEPES, pH 7.5, 10% (w/v) sucrose, 0.1% (w/v) CHAPS, 20 mM TCEP, and 120 mM NaCl, at 37°C); 0.309 s-1 for N-acetyl-VEID-7-amido-4-methylcoumarin (mutant enzyme H287A, in 100 mM HEPES, pH 7.5, 10% (w/v) sucrose, 0.1% (w/v) CHAPS, 20 mM TCEP, and 120 mM NaCl, at 37°C); 0.371 s-1 for N-acetyl-VEID-7-amido-4-methylcoumarin (mutant enzyme K36A, in 100 mM HEPES, pH 7.5, 10% (w/v) sucrose, 0.1% (w/v) CHAPS, 20 mM TCEP, and 120 mM NaCl, at 37°C); 0.7 s-1 for N-acetyl-VEID-7-amido-4-methylcoumarin (wild type enzyme, in 100 mM HEPES, pH 7.5, 10% (w/v) sucrose, 0.1% (w/v) CHAPS, 20 mM TCEP, and 120 mM NaCl, at 37°C)
kcat/KM: 100 mM-1 s-1 for N-acetyl-VEID-7-amido-4-methylcoumarin (mutant enzyme E244A/H287A, in 100 mM HEPES, pH 7.5, 10% (w/v) sucrose, 0.1% (w/v) CHAPS, 20 mM TCEP, and 120 mM NaCl, at 37°C); 600 mM-1 s-1 for N-acetyl-VEID-7-amido-4-methylcoumarin (mutant enzyme E244A, in 100 mM HEPES, pH 7.5, 10% (w/v) sucrose, 0.1% (w/v) CHAPS, 20 mM TCEP, and 120 mM NaCl, at 37°C); 2200 mM-1 s-1 for N-acetyl-VEID-7-amido-4-methylcoumarin (mutant enzyme H287A, in 100 mM HEPES, pH 7.5, 10% (w/v) sucrose, 0.1% (w/v) CHAPS, 20 mM TCEP, and 120 mM NaCl, at 37°C); 3400 mM-1 s-1 for N-acetyl-VEID-7-amido-4-methylcoumarin (mutant enzyme K36A, in 100 mM HEPES, pH 7.5, 10% (w/v) sucrose, 0.1% (w/v) CHAPS, 20 mM TCEP, and 120 mM NaCl, at 37°C); 7500 mM-1 s-1 for N-acetyl-VEID-7-amido-4-methylcoumarin (wild type enzyme, in 100 mM HEPES, pH 7.5, 10% (w/v) sucrose, 0.1% (w/v) CHAPS, 20 mM TCEP, and 120 mM NaCl, at 37°C)
Variants: C163S (the mutant is catalytically inactive and not capable of self-cleavage); E244A (the function of the mutant is crippled by 2fold compared to the wild type enzyme); E244A/H287A (the function of the mutant is crippled by 47fold compared to the wild type enzyme); H287A (the function of the mutant is crippled by 14fold compared to the wild type enzyme); K36A (the function of the mutant is crippled by 2fold compared to the wild type enzyme)
Crystal structure: hanging drop vapor diffusion method, using 0.1 M sodium acetate, pH 4.6, 2 M NaCl, and 3% (v/v) ethanol
Cloning: expressed in Escherichia coli BL21(DE3) cells
Purification: Hi-Trap nickel-affinity column chromatography
Names used: Casp-6

Lee, P.Y.; Cho, J.H.; Chi, S.W.; Bae, K.H.; Cho, S.; Park, B.C.; Kim, J.H.; Park, S.G. Expression of the pro-domain-deleted active form of caspase-6 in Escherichia coli (2014), J. Microbiol. Biotechnol., 24, 719-723.
Organisms: Homo sapiens
Protein: CASP6 (P55212)
Natural substrates and products: lamin A + H2O -> ?; tubulin + H2O -> ?
Substrates and products: N-acetyl-VEID-4-nitroanilide + H2O -> N-acetyl-VEID + 4-nitroaniline
Inhibitors (-): Z -VEID-fluoromethylketone
Variants: C163S (inactive)
Subunits: x * about 30000, caspase-6 with a 23-amino-acid deletion in the pro-domain, SDS-PAGE
Cloning: a caspase-6 with a 23-amino-acid deletion in the pro-domain is expressed in Escherichia coli BL21 Codon Plus (DE3) RIL cells
Purification: Ni-NTA agarose column chromatography, and gel filtration

Gafni, J.; Papanikolaou, T.; Degiacomo, F.; Holcomb, J.; Chen, S.; Menalled, L.; Kudwa, A.; Fitzpatrick, J.; Miller, S.; Ramboz, S.; Tuunanen, P.I.; Lehtimaeki, K.K.; Yang, X.W.; Park, L.; Kwak, S.; Howland, D.; Park, H.; Ellerby, L.M. Caspase-6 activity in a BACHD mouse modulates steady-state levels of mutant huntingtin protein but is not necessary for production of a 586 amino acid proteolytic fragment (2012), J. Neurosci., 32, 7454-7465.
Organisms: Mus musculus
Natural substrates and products: huntingtin + H2O -> ? (the enzyme cleaves at Asp-586)
Function: physiological function (the enzyme plays a role in clearance pathways for the huntingtin protein whose proteolysis is a critical pathological event in Huntington's diesease)
Source tissue: brain cortex; striatum
Subunits: x * 32000, pro-enzyme, SDS-PAGE
Molecular weight: 32000 Da (x * 32000, pro-enzyme, SDS-PAGE)

Heise, C.E.; Murray, J.; Augustyn, K.E.; Bravo, B.; Chugha, P.; Cohen, F.; Giannetti, A.M.; Gibbons, P.; Hannoush, R.N.; Hearn, B.R.; Jaishankar, P.; Ly, C.Q.; Shah, K.; Stanger, K.; Steffek, M.; Tang, Y.; Zhao, X.; Lewcock, J.W.; Renslo, A.R.; Flygare, J.; Arkin, M.R. Mechanistic and structural understanding of uncompetitive inhibitors of caspase-6 (2012), PLoS ONE, 7, e50864.
Organisms: Homo sapiens
Protein: CASP6 (P55212)
Substrates and products: (N-acetyl-VEID)2-rhodamine110 + H2O -> ?
Inhibitors (-): N-[(2R)-1-(3-cyanophenyl)-3-hydroxypropan-2-yl]-5-(3,4-dimethoxyphenyl)furan-3-carboxamide (selective inhibitor); N-[[5-(3,4-dimethoxyphenyl)-2-methylfuran-3-yl]carbonyl]phenylalanine; VEID-CHO; VEID-fluoromethylketone
IC50: 0.000011 mM for N-[(2R)-1-(3-cyanophenyl)-3-hydroxypropan-2-yl]-5-(3,4-dimethoxyphenyl)furan-3-carboxamide (in 50 mM HEPES (pH 7.0), 25 mM MgSO4, 0.5 mM EGTA, 5 mM glutathione, 0.01% (v/v) Triton X-100 containing 0.1% (w/v) bovine gamma-globulin, at 22°C); 0.02 mM for N-[[5-(3,4-dimethoxyphenyl)-2-methylfuran-3-yl]carbonyl]phenylalanine (in 50 mM HEPES (pH 7.0), 25 mM MgSO4, 0.5 mM EGTA, 5 mM glutathione, 0.01% (v/v) Triton X-100 containing 0.1% (w/v) bovine gamma-globulin, at 22°C)
KM: 0.08 mM for (N-acetyl-VEID)2-rhodamine110 (in 50 mM HEPES (pH 7.0), 25 mM MgSO4, 0.5 mM EGTA, 5 mM glutathione, 0.01% (v/v) Triton X-100 containing 0.1% (w/v) bovine gamma-globulin, at 22°C)
Crystal structure: in complex with benzyloxycarbonyl-VEID, using 12% (w/v) PEG 3350, 0.2 M sodium malonate pH 4.0
Names used: Casp6

Fu, S.; Ding, M.; Yang, Y.; Kong, J.; Li, Y.; Guo, Z.; Wang, A.; Ye, J. Molecular cloning, characterization and expression analysis of caspase-6 in puffer fish (Takifugu obscurus) (2018), Aquaculture, 490, 311-320 .
Organisms: Takifugu obscurus
Protein: LOC101075398 (H2TDB0)
Function: physiological function (the enzyme might be an important component in the caspases cascade, and is likely to get involved in the response to different stress in Takifugu obscurus)
Expression: up-regulated (after the challenges of high temperatures and Aeromonas hydrophila, the transcript expressions of Pfcasp-6 are significantly upregulated in blood and spleen)
Localisation: cytoplasm; nucleus
Source tissue: blood (after the challenges of high temperatures and Aeromonas hydrophila, the transcript expressions of Pfcasp-6 are significantly upregulated in blood and spleen); gill; heart; intestine; kidney; skin (high expression); spleen (after the challenges of high temperatures and Aeromonas hydrophila, the transcript expressions of Pfcasp-6 are significantly upregulated in blood and spleen)
Molecular weight: 34090 Da (calculated from sequence)
pI: 5.35 (calculated from sequence)
Cloning: expression in Escherichia coli BL21 (DE3)
Names used: Pfcasp-6

Yan, A.; Ren, C.; Chen, T.; Huo, D.; Jiang, X.; Sun, H.; Hu, C. A novel caspase-6 from sea cucumber Holothuria leucospilota Molecular characterization, expression analysis and apoptosis detection (2018), Fish Shellfish Immunol., 80, 232-240 .
Organisms: Holothuria leucospilota
Protein: A0A2I6STS0
Function: physiological function (HLcaspase-6 might play important roles in the innate immune defense of sea cucumber against bacterial and viral infections. Overexpression of HLcaspase-6 d induces apoptosis and activates the p53 signal pathway)
Expression: up-regulated (in in vitro experiments, the expression of HLcaspase-6 mRNA in coelomocytes is significantly upregulated by lipopolysaccharides or polyriboinosinic-polyribocytidylic acid [poly (I:C)] challenge)
Source tissue: blood vessel (transverse vessel); body wall; coelomocyte (expression of HLcaspase-6 mRNA in coelomocytes is significantly upregulated by lipopolysaccharides or polyriboinosinic-polyribocytidylic acid [poly (I:C)] challenge); cuvierian tubule; intestine (highest transcript level); respiratory system; rete mirabile
Molecular weight: 38570 Da (calculated from sequence)
pH optimum: 7.5 (assay at)
Temperature optimum: 37 °C (assay at)
Names used: HLcaspase-6

Woo, V.; Cheng, C.; Duraikannu, A.; Chandrasekhar, A.; Purdy, K.; Martinez, J.A.; Zochodne, D.W. Caspase-6 is a dispensable enabler of adult mammalian axonal degeneration (2018), Neuroscience, 371, 242-253 .
Organisms: Mus musculus
Protein: Casp6 (O08738)
Function: malfunction (caspase-6 inhibition or knockdown slows the progress of axon damage in serially imaged cutaneous nerves. Inhibition of caspase-6 delays neurofilament dissolution following nerve resection. Mice lacking Casp6 exhibit subtle delays in axonal degeneration); physiological function (increases in capase-6 expression and action contribute to the progression of axonal degeneration)
Localisation: axon (expression of Casp6 protein and mRNA in distal branches of sensory axons undergoing axonal degeneration. Intra-axonal synthesis of Casp6 emerges at early time points following axotomy)
Source tissue: neuron (expression of Casp6 protein and mRNA in distal branches of sensory axons undergoing axonal degeneration. Intra-axonal synthesis of Casp6 emerges at early time points following axotomy)
Names used: Casp6

Tubeleviciute-Aydin, A.; Beautrait, A.; Lynham, J.; Sharma, G.; Gorelik, A.; Deny, L.J.; Soya, N.; Lukacs, G.L.; Nagar, B.; Marinier, A.; LeBlanc, A.C. Identification of allosteric inhibitors against active caspase-6 (2019), Sci. Rep., 9, 5504 .
Organisms: Homo sapiens
Protein: CASP6 (P55212)
Natural substrates and products: Ac-Val-Glu-Ile-Asp-7-amido-4-trifluoromethylcoumarin + H2O -> Ac-Val-Glu-Ile-Asp + 7-amino-4-trifluoromethylcoumarin
Inhibitors (-): (5Z)-1-(furan-2-ylmethyl)-5-([1-[2-(2-methylpiperidin-1-yl)-2-oxoethyl]-1H-indol-3-yl]methylidene)pyrimidine-2,4,6(1H,3H,5H)-trione; (5Z)-1-(furan-2-ylmethyl)-5-([1-[2-(morpholin-4-yl)-2-oxoethyl]-1H-indol-3-yl]methylidene)-2-thioxodihydropyrimidine-4,6(1H,5H)-dione; (5Z)-1-(furan-2-ylmethyl)-5-([1-[2-(morpholin-4-yl)-2-oxoethyl]-1H-indol-3-yl]methylidene)pyrimidine-2,4,6(1H,3H,5H)-trione; (5Z)-1-(furan-2-ylmethyl)-5-([1-[2-oxo-2-(piperidin-1-yl)ethyl]-1H-indol-3-yl]methylidene)pyrimidine-2,4,6(1H,3H,5H)-trione; (5Z)-1-(furan-2-ylmethyl)-5-([1-[2-oxo-2-(pyrrolidin-1-yl)ethyl]-1H-indol-3-yl]methylidene)pyrimidine-2,4,6(1H,3H,5H)-trione; 2-(3-[(E)-[1-(furan-2-ylmethyl)-2,4,6-trioxotetrahydropyrimidin-5(2H)-ylidene]methyl]-1H-indol-1-yl)-N-(2-methoxyethyl)acetamide; 2-(3-[(E)-[1-(furan-2-ylmethyl)-4,6-dioxo-2-thioxotetrahydropyrimidin-5(2H)-ylidene]methyl]-1H-indol-1-yl)-N-(2-methoxyethyl)acetamide; 2-(3-[(Z)-[1-(furan-2-ylmethyl)-2,4,6-trioxotetrahydropyrimidin-5(2H)-ylidene]methyl]-1H-indol-1-yl)-N-(3-methoxypropyl)acetamide; 2-(3-[(Z)-[1-(furan-2-ylmethyl)-2,4,6-trioxotetrahydropyrimidin-5(2H)-ylidene]methyl]-1H-indol-1-yl)-N-(tetrahydrofuran-2-ylmethyl)acetamide; 2-(3-[(Z)-[1-(furan-2-ylmethyl)-2,4,6-trioxotetrahydropyrimidin-5(2H)-ylidene]methyl]-1H-indol-1-yl)acetamide; 2-(3-[(Z)-[1-(furan-2-ylmethyl)-4,6-dioxo-2-thioxotetrahydropyrimidin-5(2H)-ylidene]methyl]-1H-indol-1-yl)-N-(tetrahydrofuran-2-ylmethyl)acetamide; 2-([[(6-oxo-4-phenyl-1,6-dihydropyrimidin-2-yl)sulfanyl]acetyl]amino)-4,5,6,7-tetrahydro-1-benzothiophene-3-carboxamide; 2-([[1-(4-chlorophenyl)-1H-tetrazol-5-yl]sulfanyl]methyl)quinazolin-4(1H)-one; 2-amino-7-[4-[(3-fluorobenzyl)oxy]phenyl]-6,7-dihydro[1,3]thiazolo[4,5-b]pyridin-5(4H)-one; 2-[(4-methylquinazolin-2-yl)amino]-6-[(pyridin-2-ylsulfanyl)methyl]pyrimidin-4(3H)-one; 2-[1-(2-chloro-4-fluorobenzyl)-3-oxopiperazin-2-yl]-N-cyclooctylacetamide; 2-[1-(3-methoxybenzyl)-3-oxopiperazin-2-yl]-N-[[1-(2-methylphenyl)-1H-pyrazol-4-yl]methyl]acetamide; 3-[(5E)-5-(2-chlorobenzylidene)-4-oxo-2-thioxo-1,3-thiazolidin-3-yl]-N-(adamantan-1-yl)propanamide; 6-amino-4-[3-(benzyloxy)phenyl]-3-methyl-1-phenyl-1,4-dihydropyrano[2,3-c]pyrazole-5-carbonitrile; methyl 3-(aminomethyl)-5-[(furan-2-ylcarbonyl)amino]benzoate; methyl 3-([[(2,3-dimethyl-1H-indol-7-yl)carbonyl]amino]methyl)-5-[(furan-2-ylcarbonyl)amino]benzoate; methyl 3-[(furan-2-ylcarbonyl)amino]-5-([[(5-methyl-3-phenyl-1,2-oxazol-4-yl)carbonyl]amino]methyl)benzoate; methyl 3-[([[1-(4-chlorophenyl)cyclobutyl]carbonyl]amino)methyl]-5-[(furan-2-ylcarbonyl)amino]benzoate; methyl 3-[[(2,2-dimethylpropanoyl)amino]methyl]-5-[(furan-2-ylcarbonyl)amino]benzoate; methyl 3-[[(2,3-dihydro-1-benzofuran-2-ylcarbonyl)amino]methyl]-5-[(furan-2-ylcarbonyl)amino]benzoate; methyl 3-[[(2,3-dihydro-1-benzofuran-2-ylcarbonyl)amino]methyl]-5-[(phenylacetyl)amino]benzoate; methyl 3-[[(3,5-dimethylbenzoyl)amino]methyl]-5-[(furan-2-ylcarbonyl)amino]benzoate; N-(1,5-dimethyl-3-oxo-2-phenyl-2,3-dihydro-1H-pyrazol-4-yl)-3-methyl-1-phenyl-1H-thieno[2,3-c]pyrazole-5-carboxamide; N-(furan-2-ylmethyl)-2-(3-[(Z)-[1-(furan-2-ylmethyl)-2,4,6-trioxotetrahydropyrimidin-5(2H)-ylidene]methyl]-1H-indol-1-yl)acetamide; N-(furan-2-ylmethyl)-2-[3-(phenoxyacetyl)-1H-indol-1-yl]acetamide
IC50: 0.0042 mM for N-(furan-2-ylmethyl)-2-(3-[(Z)-[1-(furan-2-ylmethyl)-2,4,6-trioxotetrahydropyrimidin-5(2H)-ylidene]methyl]-1H-indol-1-yl)acetamide (37°C, pH 6.8); 0.0044 mM for 2-(3-[(Z)-[1-(furan-2-ylmethyl)-4,6-dioxo-2-thioxotetrahydropyrimidin-5(2H)-ylidene]methyl]-1H-indol-1-yl)-N-(tetrahydrofuran-2-ylmethyl)acetamide (37°C, pH 6.8); 0.0076 mM for (5Z)-1-(furan-2-ylmethyl)-5-([1-[2-(morpholin-4-yl)-2-oxoethyl]-1H-indol-3-yl]methylidene)-2-thioxodihydropyrimidine-4,6(1H,5H)-dione (37°C, pH 6.8); 0.0098 mM for (5Z)-1-(furan-2-ylmethyl)-5-([1-[2-oxo-2-(pyrrolidin-1-yl)ethyl]-1H-indol-3-yl]methylidene)pyrimidine-2,4,6(1H,3H,5H)-trione (37°C, pH 6.8); 0.0105 mM for 2-(3-[(Z)-[1-(furan-2-ylmethyl)-2,4,6-trioxotetrahydropyrimidin-5(2H)-ylidene]methyl]-1H-indol-1-yl)acetamide (37°C, pH 6.8); 0.011 mM for (5Z)-1-(furan-2-ylmethyl)-5-([1-[2-oxo-2-(piperidin-1-yl)ethyl]-1H-indol-3-yl]methylidene)pyrimidine-2,4,6(1H,3H,5H)-trione (37°C, pH 6.8); 0.0128 mM for (5Z)-1-(furan-2-ylmethyl)-5-([1-[2-(morpholin-4-yl)-2-oxoethyl]-1H-indol-3-yl]methylidene)pyrimidine-2,4,6(1H,3H,5H)-trione (37°C, pH 6.8); 0.0129 mM for 2-(3-[(Z)-[1-(furan-2-ylmethyl)-2,4,6-trioxotetrahydropyrimidin-5(2H)-ylidene]methyl]-1H-indol-1-yl)-N-(3-methoxypropyl)acetamide (37°C, pH 6.8); 0.0132 mM for methyl 3-[[(2,3-dihydro-1-benzofuran-2-ylcarbonyl)amino]methyl]-5-[(furan-2-ylcarbonyl)amino]benzoate (37°C, pH 6.8); 0.0164 mM for (5Z)-1-(furan-2-ylmethyl)-5-([1-[2-(2-methylpiperidin-1-yl)-2-oxoethyl]-1H-indol-3-yl]methylidene)pyrimidine-2,4,6(1H,3H,5H)-trione (37°C, pH 6.8); 0.0165 mM for 2-(3-[(E)-[1-(furan-2-ylmethyl)-2,4,6-trioxotetrahydropyrimidin-5(2H)-ylidene]methyl]-1H-indol-1-yl)-N-(2-methoxyethyl)acetamide (37°C, pH 6.8); 0.0168 mM for 2-(3-[(E)-[1-(furan-2-ylmethyl)-4,6-dioxo-2-thioxotetrahydropyrimidin-5(2H)-ylidene]methyl]-1H-indol-1-yl)-N-(2-methoxyethyl)acetamide (37°C, pH 6.8); 0.0215 mM for methyl 3-[[(3,5-dimethylbenzoyl)amino]methyl]-5-[(furan-2-ylcarbonyl)amino]benzoate (37°C, pH 6.8); 0.027 mM for methyl 3-[([[1-(4-chlorophenyl)cyclobutyl]carbonyl]amino)methyl]-5-[(furan-2-ylcarbonyl)amino]benzoate (37°C, pH 6.8); 0.0302 mM for 2-(3-[(Z)-[1-(furan-2-ylmethyl)-2,4,6-trioxotetrahydropyrimidin-5(2H)-ylidene]methyl]-1H-indol-1-yl)-N-(tetrahydrofuran-2-ylmethyl)acetamide (37°C, pH 6.8); 0.0441 mM for 2-[1-(3-methoxybenzyl)-3-oxopiperazin-2-yl]-N-[[1-(2-methylphenyl)-1H-pyrazol-4-yl]methyl]acetamide (37°C, pH 6.8); 0.0464 mM for 2-[1-(2-chloro-4-fluorobenzyl)-3-oxopiperazin-2-yl]-N-cyclooctylacetamide (37°C, pH 6.8); 0.0799 mM for N-(furan-2-ylmethyl)-2-[3-(phenoxyacetyl)-1H-indol-1-yl]acetamide (37°C, pH 6.8); 0.09 mM for N-(1,5-dimethyl-3-oxo-2-phenyl-2,3-dihydro-1H-pyrazol-4-yl)-3-methyl-1-phenyl-1H-thieno[2,3-c]pyrazole-5-carboxamide (37°C, pH 6.8); 0.1095 mM for 2-([[(6-oxo-4-phenyl-1,6-dihydropyrimidin-2-yl)sulfanyl]acetyl]amino)-4,5,6,7-tetrahydro-1-benzothiophene-3-carboxamide (37°C, pH 6.8); 0.123 mM for 3-[(5E)-5-(2-chlorobenzylidene)-4-oxo-2-thioxo-1,3-thiazolidin-3-yl]-N-(adamantan-1-yl)propanamide (37°C, pH 6.8); 0.1418 mM for 2-([[1-(4-chlorophenyl)-1H-tetrazol-5-yl]sulfanyl]methyl)quinazolin-4(1H)-one (37°C, pH 6.8); 0.159 mM for 6-amino-4-[3-(benzyloxy)phenyl]-3-methyl-1-phenyl-1,4-dihydropyrano[2,3-c]pyrazole-5-carbonitrile (37°C, pH 6.8); 0.2334 mM for 2-[(4-methylquinazolin-2-yl)amino]-6-[(pyridin-2-ylsulfanyl)methyl]pyrimidin-4(3H)-one (37°C, pH 6.8); 0.289 mM for 2-amino-7-[4-[(3-fluorobenzyl)oxy]phenyl]-6,7-dihydro[1,3]thiazolo[4,5-b]pyridin-5(4H)-one (37°C, pH 6.8); 0.719 mM for methyl 3-([[(2,3-dimethyl-1H-indol-7-yl)carbonyl]amino]methyl)-5-[(furan-2-ylcarbonyl)amino]benzoate (37°C, pH 6.8); 1.545 mM for methyl 3-[[(2,3-dihydro-1-benzofuran-2-ylcarbonyl)amino]methyl]-5-[(phenylacetyl)amino]benzoate (37°C, pH 6.8); 1.922 mM for methyl 3-(aminomethyl)-5-[(furan-2-ylcarbonyl)amino]benzoate (37°C, pH 6.8); 2.047 mM for methyl 3-[(furan-2-ylcarbonyl)amino]-5-([[(5-methyl-3-phenyl-1,2-oxazol-4-yl)carbonyl]amino]methyl)benzoate (37°C, pH 6.8)
IC50: 3.37 mM for methyl 3-[[(2,2-dimethylpropanoyl)amino]methyl]-5-[(furan-2-ylcarbonyl)amino]benzoate (37°C, pH 6.8)
KM: 0.0227 mM for Ac-Val-Glu-Ile-Asp-7-amido-4-trifluoromethylcoumarin (37°C, pH 7.2, mutant enzyme A34E); 0.0312 mM for Ac-Val-Glu-Ile-Asp-7-amido-4-trifluoromethylcoumarin (37°C, pH 7., wild-type enzyme); 0.0326 mM for Ac-Val-Glu-Ile-Asp-7-amido-4-trifluoromethylcoumarin (37°C, pH 7.2, mutant enzyme K284A); 0.0333 mM for Ac-Val-Glu-Ile-Asp-7-amido-4-trifluoromethylcoumarin (37°C, pH 7.2, mutant enzyme T182S); 0.0345 mM for Ac-Val-Glu-Ile-Asp-7-amido-4-trifluoromethylcoumarin (37°C, pH 7.2, mutant enzyme A109T); 0.0371 mM for Ac-Val-Glu-Ile-Asp-7-amido-4-trifluoromethylcoumarin (37°C, pH 7.2, mutant enzyme E35K); 0.315 mM for Ac-Val-Glu-Ile-Asp-7-amido-4-trifluoromethylcoumarin (37°C, pH 7.2, mutant enzyme L200A)
kcat: 0.05 s-1 for Ac-Val-Glu-Ile-Asp-7-amido-4-trifluoromethylcoumarin (37°C, pH 7.2, mutant enzyme L200A); 1.71 s-1 for Ac-Val-Glu-Ile-Asp-7-amido-4-trifluoromethylcoumarin (37°C, pH 7.2, mutant enzyme E35K); 2 s-1 for Ac-Val-Glu-Ile-Asp-7-amido-4-trifluoromethylcoumarin (37°C, pH 7.2, mutant enzyme K284A); 2.04 s-1 for Ac-Val-Glu-Ile-Asp-7-amido-4-trifluoromethylcoumarin (37°C, pH 7.2, mutant enzyme A34E); 2.27 s-1 for Ac-Val-Glu-Ile-Asp-7-amido-4-trifluoromethylcoumarin (37°C, pH 7.2, wild-type enzyme); 2.42 s-1 for Ac-Val-Glu-Ile-Asp-7-amido-4-trifluoromethylcoumarin (37°C, pH 7.2, mutant enzyme T182S); 2.51 s-1 for Ac-Val-Glu-Ile-Asp-7-amido-4-trifluoromethylcoumarin (37°C, pH 7.2, mutant enzyme A109T)
kcat/KM: 0.15 mM-1 s-1 for Ac-Val-Glu-Ile-Asp-7-amido-4-trifluoromethylcoumarin (37°C, pH 7.2, mutant enzyme L200A); 46.833 mM-1 s-1 for Ac-Val-Glu-Ile-Asp-7-amido-4-trifluoromethylcoumarin (37°C, pH 7.2, mutant enzyme E35K); 58.65 mM-1 s-1 for Ac-Val-Glu-Ile-Asp-7-amido-4-trifluoromethylcoumarin (37°C, pH 7.2, mutant enzyme K284A); 72.65 mM-1 s-1 for Ac-Val-Glu-Ile-Asp-7-amido-4-trifluoromethylcoumarin (37°C, pH 7.2, mutant enzyme T182S); 72.68 mM-1 s-1 for Ac-Val-Glu-Ile-Asp-7-amido-4-trifluoromethylcoumarin (37°C, pH 7.2, mutant enzyme A109T); 76 mM-1 s-1 for Ac-Val-Glu-Ile-Asp-7-amido-4-trifluoromethylcoumarin (37°C, pH 7., wild-type enzyme); 89.8 mM-1 s-1 for Ac-Val-Glu-Ile-Asp-7-amido-4-trifluoromethylcoumarin (37°C, pH 7.2, mutant enzyme A34E)
Function: malfunction (the excess neuronal activity of Caspase-6 is associated with Alzheimer disease neuropathology and age-dependent cognitive impairment); physiological function (the enzyme plays essential roles in programmed cell death, axonal degeneration, and development)
Variants: A109T (missense rare variants with amino acid substitution located remotely from Casp6 active site. Activity with the substrate Ac-Val-Glu-Ile-Asp-7-amido-4-trifluoromethylcoumarin is comparable to that of wild-type enzyme. No significant changes in kinetic parameters, KM, and kcat, for Ac-Val-Glu-Ile-Asp-7-amido-4-trifluoromethylcoumarin); A34E (missense rare variants with amino acid substitution located remotely from Casp6 active site. Lower activity than wild-type enzyme with the substrate Ac-Val-Glu-Ile-Asp-7-amido-4-trifluoromethylcoumarin. No significant changes in kinetic parameters, KM, and kcat, for Ac-Val-Glu-Ile-Asp-7-amido-4-trifluoromethylcoumarin); E35K (missense rare variants with amino acid substitution located remotely from Casp6 active site. Lower activity than wild-type enzyme with the substrate Ac-Val-Glu-Ile-Asp-7-amido-4-trifluoromethylcoumarin. Slightly reduced kcat and about 2fold reduced catalytic efficiency kcat/KM); G66R (natural variant with significantly impaired activity); R65W (natural variant with significantly impaired activity); T182S (missense rare variants with amino acid substitution located remotely from Casp6 active site. Lower activity than wild-type enzyme with the substrate Ac-Val-Glu-Ile-Asp-7-amido-4-trifluoromethylcoumarin. No significant changes in kinetic parameters, KM, and kcat, for Ac-Val-Glu-Ile-Asp-7-amido-4-trifluoromethylcoumarin)
Cloning: wild-type enzyme and variants are expressed in Escherichia coli
Application: medicine (caspase-6 inhibition is a promising strategy to stop early stage neurodegenerative events)